# L10_leader regulon

Organism: Staphylococcus aureus subsp. aureus N315
Source: RegPrecise 3
Regulator type: RNA regulatory element
Size: 2 genes in 1 operons
Method: comparative genomics reconstruction; positions are relative to the first gene's start codon

Regulated operons:
Operon rplJ-rplL
  Element: TTATTGTGATTATTT... at -183 (score 72.1)
  rplJ (SA0497): LSU ribosomal protein L10p (P0)
  rplL (SA0498): LSU ribosomal protein L7/L12 (P1/P2)

Biological process: Ribosome biogenesis
Regulator family: RF00557
Regulog: L10_leader - Staphylococcaceae
